RHEA:32939: diacylglycerol cholinephosphotransferase

Enzyme classification: EC 2.7.8.2, diacylglycerol cholinephosphotransferase
Equation: CDP-choline + a 1,2-diacyl-sn-glycerol = a 1,2-diacyl-sn-glycero-3-phosphocholine + CMP + H(+)
Left side:
- CDP-choline [CDP-choline(1−)]: CHEBI:58779; formula C14H25N4O11P2, charge -1; SMILES C[N+](C)(C)CCOP(=O)([O-])OP(=O)([O-])OC[C@H]1O[C@@H](n2ccc(N)nc2=O)[C@H](O)[C@@H]1O
- a 1,2-diacyl-sn-glycerol [1,2-diacyl-sn-glycerol]: CHEBI:17815; formula C5H6O5R2, charge 0; SMILES [1*]C(=O)OC[C@H](CO)OC([2*])=O
Right side:
- a 1,2-diacyl-sn-glycero-3-phosphocholine [1,2-diacyl-sn-glycero-3-phosphocholine]: CHEBI:57643; formula C10H18NO8PR2, charge 0; SMILES [1*]C(=O)OC[C@H](COP(=O)([O-])OCC[N+](C)(C)C)OC([2*])=O
- CMP [cytidine 5'-monophosphate(2−)]: CHEBI:60377; formula C9H12N3O8P, charge -2; SMILES Nc1ccn([C@@H]2O[C@H](COP(=O)([O-])[O-])[C@@H](O)[C@H]2O)c(=O)n1
- H(+) [hydron]: CHEBI:15378; formula H, charge 1; SMILES [H+]
Reaction SMILES (left to right): C[N+](C)(C)CCOP(=O)([O-])OP(=O)([O-])OC[C@H]1O[C@@H](N2C=CC(N)=NC2=O)[C@H](O)[C@@H]1O.[1*]C(=O)OC[C@H](CO)OC([2*])=O>>[1*]C(=O)OC[C@]([H])(COP(=O)([O-])OCC[N+](C)(C)C)OC([2*])=O.NC1=NC(=O)N([C@@H]2O[C@H](COP(=O)([O-])[O-])[C@@H](O)[C@H]2O)C=C1.[H+]
Status: approved, chemically balanced.
Gene Ontology function: GO:0004142 diacylglycerol cholinephosphotransferase activity
Cross-references: Reactome R-HSA-1482961.2; Reactome R-HSA-1482973.2; KEGG R01321; MetaCyc RXN-5781
General form of 7 reaction(s):
- 1,2-dioctanoyl-sn-glycerol + CDP-choline = 1,2-dioctanoyl-sn-glycero-3-phosphocholine + CMP + H(+) (RHEA:54232)
- 1,2-didecanoyl-sn-glycerol + CDP-choline = 1,2-didecanoyl-sn-glycero-3-phosphocholine + CMP + H(+) (RHEA:54236)
- CDP-choline + 1,2-di-(9Z-octadecenoyl)-sn-glycerol = 1,2-di-(9Z-octadecenoyl)-sn-glycero-3-phosphocholine + CMP + H(+) (RHEA:54240)
- 1-hexadecanoyl-2-(9Z-octadecenoyl)-sn-glycerol + CDP-choline = 1-hexadecanoyl-2-(9Z-octadecenoyl)-sn-glycero-3-phosphocholine + CMP + H(+) (RHEA:54244)
- 1-hexadecanoyl-2-(4Z,7Z,10Z,13Z,16Z,19Z-docosahexaenoyl)-sn-glycerol + CDP-choline = 1-hexadecanoyl-2-(4Z,7Z,10Z,13Z,16Z,19Z-docosahexaenoyl)-sn-glycero-3-phosphocholine + CMP + H(+) (RHEA:54332)
- 1,2-di-(9Z-hexadecenoyl)-sn-glycerol + CDP-choline = 1,2-di-(9Z-hexadecenoyl)-sn-glycero-3-phosphocholine + CMP + H(+) (RHEA:54336)
- 1-octadecanoyl-2-(5Z,8Z,11Z,14Z-eicosatetraenoyl)-sn-glycerol + CDP-choline = 1-octadecanoyl-2-(5Z,8Z,11Z,14Z-eicosatetraenoyl)-sn-glycero-3-phosphocholine + CMP + H(+) (RHEA:54344)

Enzymes curated in Swiss-Prot (17 proteins, 10 organisms):
- Arabidopsis thaliana (Mouse-ear cress): AAPT1, Choline/ethanolaminephosphotransferase 1 (O82567; experimental); AAPT2, Choline/ethanolaminephosphotransferase 2 (O82568; experimental)
- Homo sapiens (Human): CHPT1, Cholinephosphotransferase 1 (Q8WUD6; physiological direction left-to-right; experimental; PMID:10893425); CEPT1, Choline/ethanolaminephosphotransferase 1 (Q9Y6K0; physiological direction left-to-right; experimental; PMID:10191259, PMID:37137909)
- Saccharomyces cerevisiae (strain ATCC 204508 / S288c) (Baker's yeast): CPT1, Cholinephosphotransferase 1 (P17898; physiological direction left-to-right; experimental; PMID:15225629, PMID:1847919); EPT1, Choline/ethanolaminephosphotransferase 1 (P22140; experimental; PMID:15225629, PMID:1847919)
- Xenopus laevis (African clawed frog): chpt1, Cholinephosphotransferase 1 (Q4KLV1; physiological direction left-to-right; experimental; PMID:37179328); cept1, Choline/ethanolaminephosphotransferase 1 (Q7ZYQ3; physiological direction left-to-right; by similarity)
- Bos taurus (Bovine): CHPT1, Cholinephosphotransferase 1 (Q1LZE6; physiological direction left-to-right; by similarity)
- Danio rerio (Zebrafish) (Brachydanio rerio): chpt1, Cholinephosphotransferase 1 (Q7ZW02; physiological direction left-to-right; by similarity)
- Gallus gallus (Chicken): CHPT1, Cholinephosphotransferase 1 (Q5ZHQ5; physiological direction left-to-right; by similarity); CEPT1, Choline/ethanolaminephosphotransferase 1 (Q5ZKD1; physiological direction left-to-right; by similarity)
- Mus musculus (Mouse): Cept1, Choline/ethanolaminephosphotransferase 1 (Q8BGS7; physiological direction left-to-right; by similarity); Chpt1, Cholinephosphotransferase 1 (Q8C025; physiological direction left-to-right; by similarity)
- Rattus norvegicus (Rat): Chpt1, Cholinephosphotransferase 1 (Q66H21; physiological direction left-to-right; by similarity); Cept1, Choline/ethanolaminephosphotransferase 1 (Q6AXM5; physiological direction left-to-right; by similarity)
- Xenopus tropicalis (Western clawed frog) (Silurana tropicalis): cept1, Choline/ethanolaminephosphotransferase 1 (Q28H54; physiological direction left-to-right; by similarity)

Literature: PMID:10191259, PMID:1847919, PMID:6260215, PMID:37179328
